CSTB: innate immunity interactions
Curated in InnateDB. Organism: Homo sapiens.

CSTB interacts with EGR1 (physical association; CSTB dna). chromatin immunoprecipitation assay, prostate cancer cell line, PMID 19032775
CSTB interacts with RAD21 (physical association). two hybrid, PMID 22145905